MNXR116651: RXN-11014.c

Reaction: diphosphate (MNXM11) + bisucaberin B (MNXM12730) + H(+) (MNXM1) + AMP (MNXM728294) = ATP (MNXM3) + 2 N-(3-carboxypropanoyl)-N-hydroxycadaverine (MNXM6341)
Mass and charge balanced.
Compounds:
- diphosphate (MNXM11; chebi:33019), HO7P2, charge -3, SMILES [H]OP(=O)([O-])OP(=O)([O-])[O-]
- bisucaberin B (MNXM12730; chebi:229779), C18H34N4O7, charge 0, SMILES [NH3+]CCCCCN(O)C(=O)CCC(=O)NCCCCCN(O)C(=O)CCC(=O)[O-]
- H(+) (MNXM1; mnx:PROTON), H, charge 1, SMILES [H+]
- AMP (MNXM728294; chebi:456215), C10H12N5O7P, charge -2, SMILES NC1=NC=NC2=C1N=CN2[C@@H]1O[C@H](COP(=O)([O-])[O-])[C@@H](O)[C@H]1O
- ATP (MNXM3; chebi:30616), C10H12N5O13P3, charge -4, SMILES NC1=NC=NC2=C1N=CN2[C@@H]1O[C@H](COP(=O)([O-])OP(=O)([O-])OP(=O)([O-])[O-])[C@@H](O)[C@H]1O
- N-(3-carboxypropanoyl)-N-hydroxycadaverine (MNXM6341; chebi:229778), C9H18N2O4, charge 0, SMILES [NH3+]CCCCCN(O)C(=O)CCC(=O)[O-]
EC numbers: 6.3.2.64 (bisucaberin synthase)

The same reaction in each source database:
- KEGG R13318: ATP + 2 N1-Hydroxy-N1-succinylcadaverine <=> AMP + Diphosphate + Bisucaberin B
- MetaCyc RXN-11014: 2 N-hydroxy-N-succinylcadaverine + ATP => pre-bisucaberin + AMP + diphosphate + H+
- Rhea 79295: 2 N-(3-carboxypropanoyl)-N-hydroxycadaverine + ATP = bisucaberin B + AMP + diphosphate + H(+)
- ModelSEED rxn21314 (RXN-11014.c): ATP + 2 3-[(5-aminopentyl)hydroxycarbamoyl] propanoate = PPi + AMP + 2 H+ + pre-bisucaberin
